Organism: Prochlorococcus marinus (strain NATL1A)

Sub-pathway: L-seryl-tRNA(Sec) from L-serine and tRNA(Sec)
Step 1 of 1: Serine--tRNA ligase, gene serS (NATL1_16621), UniProt A2C409, EC 6.1.1.11
  tRNA(Ser) + L-serine + ATP = L-seryl-tRNA(Ser) + AMP + diphosphate + H(+) [RHEA:12292]
  tRNA(Sec) + L-serine + ATP = L-seryl-tRNA(Sec) + AMP + diphosphate + H(+) [RHEA:42580]
  Location: Cytoplasm
  Function: Catalyzes the attachment of serine to tRNA(Ser). Is also able to aminoacylate tRNA(Sec) with serine, to form the misacylated tRNA L-seryl-tRNA(Sec), which will be further converted into selenocysteinyl-tRNA(Sec).
  Evidence for the pathway: by sequence model

Pathway: selenocysteinyl-tRNA(Sec) biosynthesis (aminoacyl-trna biosynthesis) in Prochlorococcus marinus (strain NATL1A).
